Reactions of EC class 3.6.5 outside named pathways (BKMS-react)

1. xanthosine 5'-triphosphate + H2O = xanthosine 5'-diphosphate + phosphate
   enzyme: protein-synthesizing GTPase (EC 3.6.5.3); tubulin GTPase (EC 3.6.5.6)
   note: natural substrates
   ids: MetaCyc RXN0-5074; BRENDA BR53050
2. XDP + H2O = XMP + phosphate
   enzyme: protein-synthesizing GTPase (EC 3.6.5.3)
   note: natural substrates
   ids: BRENDA BS359055